A biochemical reaction

[Equation]
D-Xylulose 5-phosphate + Orthophosphate <=> Acetyl phosphate + D-Glyceraldehyde 3-phosphate + H2O

[Compounds]
H2O (C00001, H2O)
Orthophosphate (C00009, H3PO4)
D-Glyceraldehyde 3-phosphate (C00118, C3H7O6P)
Acetyl phosphate (C00227, C2H5O5P)
D-Xylulose 5-phosphate (C00231, C5H11O8P)

[Substrate-product pairs]
D-Glyceraldehyde 3-phosphate / D-Xylulose 5-phosphate (RC00032)

[Pathways]
Pentose phosphate pathway (map00030)

Name of this reaction: D-xylulose 5-phosphate D-glyceraldehyde-3-phosphate-lyase (adding phosphate; acetyl-phosphate-forming)
KEGG reaction R01621

[Enzymes]
phosphoketolase (EC 4.1.2.9)

[Orthologs]
xylulose-5-phosphate/fructose-6-phosphate phosphoketolase (xfp, xpk, K01621)

[Cross-references]
RHEA: 10471
